A compound

Properties
Formula: C12H22O11
Exact mass: 342.1162
Mol weight: 342.30

The compound described above: Lactulose
KEGG compound C07064

Comment
Same as: D00352 G03573

Cross-references
CAS: 4618-18-2
PubChem: 9276
ChEBI: 6359
PDB-CCD: W9T[PDBj]
NIKKAJI: J86.091C
